N-acetyl-L-glutamate(in) + ATP + H2O = N-acetyl-L-glutamate(out) + ADP + phosphate + H(+)
Rhea reaction RHEA:66740

Left side:
- N-acetyl-L-glutamate [N-acetyl-L-glutamate(2−)] (inside): CHEBI:44337; formula C7H9NO5, charge -2; SMILES CC(=O)N[C@@H](CCC(=O)[O-])C(=O)[O-]
- ATP [ATP(4−)]: CHEBI:30616; formula C10H12N5O13P3, charge -4; SMILES Nc1ncnc2c1ncn2[C@@H]1O[C@H](COP(=O)([O-])OP(=O)([O-])OP(=O)([O-])[O-])[C@@H](O)[C@H]1O
- H2O [water]: CHEBI:15377; formula H2O, charge 0; SMILES O
Right side:
- N-acetyl-L-glutamate [N-acetyl-L-glutamate(2−)] (outside): CHEBI:44337; formula C7H9NO5, charge -2; SMILES CC(=O)N[C@@H](CCC(=O)[O-])C(=O)[O-]
- ADP [ADP(3−)]: CHEBI:456216; formula C10H12N5O10P2, charge -3; SMILES Nc1ncnc2c1ncn2[C@@H]1O[C@H](COP(=O)([O-])OP(=O)([O-])[O-])[C@@H](O)[C@H]1O
- phosphate [hydrogenphosphate]: CHEBI:43474; formula HO4P, charge -2; SMILES O=P([O-])([O-])O
- H(+) [hydron]: CHEBI:15378; formula H, charge 1; SMILES [H+]
Reaction SMILES (left to right): CC(=O)N[C@@H](CCC(=O)[O-])C(=O)[O-].NC1=NC=NC2=C1N=CN2[C@@H]1O[C@H](COP(=O)([O-])OP(=O)([O-])OP(=O)([O-])[O-])[C@@H](O)[C@H]1O.[H]O[H]>>CC(=O)N[C@@H](CCC(=O)[O-])C(=O)[O-].NC1=NC=NC2=C1N=CN2[C@@H]1O[C@H](COP(=O)([O-])OP(=O)([O-])[O-])[C@@H](O)[C@H]1O.O=P([O-])([O-])O.[H+]
Status: approved, transport across a membrane, chemically balanced.

Enzymes curated in Swiss-Prot (3 proteins, 3 organisms):
- Homo sapiens (Human): ABCC5, ATP-binding cassette sub-family C member 5 (O15440; physiological direction left-to-right; experimental; PMID:26515061)
- Mus musculus (Mouse): Abcc5, ATP-binding cassette sub-family C member 5 (Q9R1X5; by similarity)
- Rattus norvegicus (Rat): Abcc5, ATP-binding cassette sub-family C member 5 (Q9QYM0; by similarity)

Literature: PMID:26515061
